Apoferritin (cpd12768) in ModelSEED biochemistry

KEGG C05779; BiGG apofetn

Formed in:
- Transferrin[Fe(III)]2 <=> Fe + Apoferritin (rxn06605)
Consumed in:
- Fe+3 + Apoferritin <=> Ferritin (rxn16259)
- Fe+3 + Apoferritin <=> Transferrin[Fe(III)]2 (rxn35375)